Candidate Homo sapiens genes, from OCR of the figure and alias matching: CTNNB1, CASK, APBA1, HTR2C, LIN7C, DLG4, DLG3

Caption: Each line and arrow between proteins represent known functional and physical interactions, with lines indicating direct relationships, i.e., the two molecules have physical contact. (Rx: HTR2C agonist and antagonists).
Paper: Suppression of metastasis by mirtazapine via restoration of the Lin-7C/β-catenin pathway in human cancer cells. Katsuhiro Uzawa, et al. Sci Rep. 2014;4:5433. PMC4069674, F1
Pathway figure: Suppression of metastasis by mirtazapine via restoration of the Lin-7C/Beta-catenin pathway in human cancer cells
